MetaCyc pathway: santalene biosynthesis II

4 reactions in ModelSEED biochemistry, ordered through shared intermediates.

1. rxn16465 | (2E,6E)-farnesyl-diphosphate diphosphate-lyase [(S)-beta-bisabolene-forming] | Farnesyldiphosphate => PPi + beta-Bisabolene | EC 4.2.3.55
2. rxn22946 | (2E,6E)-farnesyl diphosphate lyase (cyclizing, (+)-alpha-santalene-forming) | Farnesyldiphosphate => PPi + (+)-alpha-Santalene | EC 4.2.3.82
3. rxn22947 | (2E,6E)-farnesyl diphosphate lyase (cyclizing, (-)-beta-santalene-forming) | Farnesyldiphosphate <=> PPi + beta-Santalene | EC 4.2.3.83
4. rxn25039 | trans-alpha-bergamotene synthase | Farnesyldiphosphate => PPi + (-)-exo-alpha-bergamotene | EC 4.2.3.81

Classes: Sesquiterpenoid Biosynthesis; Terpenoid Biosynthesis; Secondary Metabolite Biosynthesis

Contains: bergamotene biosynthesis I